Curated chemical-gene interactions, Comparative Toxicogenomics Database
Organism: Mus musculus

Effects on cell and tissue processes:
- PARP1 protein affects the reaction [[the compound results in increased cellular response to ionizing radiation] which results in decreased double-strand break repair], in Embryo, Mammalian, Fibroblasts (PMID 29970481)
- [the compound results in increased cellular response to ionizing radiation] which results in decreased double-strand break repair, in Embryo, Mammalian, Fibroblasts (PMID 29970481)

Compound: talazoparib (MeSH C586365)
